Pathway figure: Danggui Beimu Kushen Pill Alleviates Colitis-Induced Inflammation in Mice by Regulating the IL-6/IL-6R and IL-17A/IL-17RA Signaling Pathways
Paper: Danggui Beimu Kushen Pill Alleviates Colitis-Induced Inflammation in Mice by Regulating the IL-6/IL-6R and IL-17A/IL-17RA Signaling Pathways. Shuo Gong, et al. Pharmaceuticals (Basel). 2025 Feb;18(2). PMC11858545, F8
Candidate Homo sapiens genes, from OCR of the figure and alias matching: JAK1, JAK2, TRAF6, STAT3

Caption: Danggui Beimu Kushen pill (DBK) ameliorates inflammation in colitis mice by modulating the IL-6/IL-6R and IL-17A/IL-17RA signaling pathways (By Figdraw)
